# Cobalamin regulon

Organism: Shewanella loihica PV-4
Source: RegPrecise 3
Regulator type: RNA regulatory element
Size: 8 genes in 2 operons
Method: comparative genomics reconstruction; positions are relative to the first gene's start codon

Regulated operons:
- btuD-btuC-cobT-cobS-cobU-cbiP-btuR. Element: GCCTGCGCCGGGAGT... at -281 (score 52.3). Genes: btuD (Shew_0712): Vitamin B12 ABC transporter, ATPase component BtuD; btuC (Shew_0713): Vitamin B12 ABC transporter, permease component BtuC; cobT (Shew_0714): Nicotinate-nucleotide--dimethylbenzimidazole phosphoribosyltransferase (EC 2.4.2.21); cobS (Shew_0715): Cobalamin synthase; cobU (Shew_0716): Adenosylcobinamide-phosphate guanylyltransferase (EC 2.7.7.62); cbiP (Shew_0717): Cobyric acid synthase; btuR (Shew_0718): Cob(I)alamin adenosyltransferase (EC 2.5.1.17).
- btuB. Element: AATTTAGTCAACCTT... at -316 (score 72.2). Genes: btuB (Shew_2990): Outer membrane vitamin B12 receptor BtuB.

Biological process: Cobalamin biosynthesis
Effector: Adenosylcobalamin
Regulator family: RF00174
Regulog: Cobalamin - Shewanellaceae
